Lysophospholipase L2 (pldB, PA5089); also called Lecithinase B

Organism: Pseudomonas aeruginosa PAO1
Location: Cell inner membrane; Peripheral membrane protein
General function: metabolic process
Specific function: catalytic activity, phospholipase D activity

Reactions:
1-Acyl-sn-glycero-3-phosphocholine + Water <=> Glycerophosphocholine + Carboxylate

Metabolites:
2-Acyl-sn-glycero-3-phosphoethanolamine (N-C12:0); 2-Acyl-sn-glycero-3-phosphoethanolamine (N-C14:0); 2-Acyl-sn-glycero-3-phosphoethanolamine (N-C14:1); 2-Acyl-sn-glycero-3-phosphoethanolamine (N-C16:0); 2-Acyl-sn-glycero-3-phosphoethanolamine (N-C16:1); 2-Acyl-sn-glycero-3-phosphoethanolamine (N-C18:0); 2-Acyl-sn-glycero-3-phosphoethanolamine (N-C18:1); 2-Acyl-sn-glycero-3-phosphoglycerol (n-C12:0); 2-Acyl-sn-glycero-3-phosphoglycerol (N-C14:0); 2-Acyl-sn-glycero-3-phosphoglycerol (N-C14:1); 2-Acyl-sn-glycero-3-phosphoglycerol (N-C16:0); 2-Acyl-sn-glycero-3-phosphoglycerol (N-C16:1); 2-Acyl-sn-glycero-3-phosphoglycerol (N-C18:0); 2-Acyl-sn-glycero-3-phosphoglycerol (N-C18:1); 2-Acylglycerophosphocholine; 2-dodecanoyl-sn-glycerol 3-phosphate; 2-hexadec-9-enoyl-sn-glycerol 3-phosphate; 2-hexadecanoyl-sn-glycerol 3-phosphate; 2-octadec-11-enoyl-sn-glycerol 3-phosphate; 2-octadecanoyl-sn-glycerol 3-phosphate; 2-tetradec-7-enoyl-sn-glycerol 3-phosphate; 2-tetradecanoyl-sn-glycerol 3-phosphate; Acyl phosphatidylglycerol (N-C14:1); Acyl phosphatidylglycerol (N-C16:1); Acyl phosphatidylglycerol (N-C18:1); Dodecanoate (N-C12:0); Glycerol 3-phosphate; Glycerophosphocholine; Glycerophosphoglycerol; Glycerylphosphorylethanolamine; Hydrogen ion; Octadecanoate (N-C18:0); Octadecenoate (N-C18:1); Palmitic acid; PG(10:0(3-OH)/10:0(3-OH)); PG(10:0(3-OH)/10:0); PG(10:0(3-OH)/12:0(3-OH)); PG(10:0(3-OH)/12:0); PG(10:0(3-OH)/14:0(3-OH)); PG(10:0(3-OH)/14:0); PG(10:0(3-OH)/15:0); PG(10:0(3-OH)/15:0cyclo); PG(10:0(3-OH)/16:0); PG(10:0(3-OH)/16:1(9Z)); PG(10:0(3-OH)/17:0cycw7c); PG(10:0(3-OH)/18:1(9Z)); PG(10:0(3-OH)/19:0cycv8c); PG(10:0(3-OH)/19:iso); PG(10:0/10:0(3-OH)); PG(10:0/12:0(3-OH)); PG(10:0/14:0(3-OH)); PG(10:0/19:iso); PG(12:0(3-OH)/10:0(3-OH)); PG(12:0(3-OH)/10:0); PG(12:0(3-OH)/12:0(3-OH)); PG(12:0(3-OH)/12:0); PG(12:0(3-OH)/14:0(3-OH)); PG(12:0(3-OH)/14:0); PG(12:0(3-OH)/15:0); PG(12:0(3-OH)/15:0cyclo); PG(12:0(3-OH)/16:0); PG(12:0(3-OH)/16:1(9Z)); PG(12:0(3-OH)/17:0cycw7c); PG(12:0(3-OH)/18:1(9Z)); PG(12:0(3-OH)/19:0cycv8c); PG(12:0(3-OH)/19:iso); PG(12:0/10:0(3-OH)); PG(12:0/12:0(3-OH)); PG(12:0/12:0); PG(12:0/14:0(3-OH)); PG(12:0/19:iso); PG(14:0(3-OH)/10:0(3-OH)); PG(14:0(3-OH)/10:0); PG(14:0(3-OH)/12:0(3-OH)); PG(14:0(3-OH)/12:0); PG(14:0(3-OH)/14:0(3-OH)); PG(14:0(3-OH)/14:0); PG(14:0(3-OH)/15:0); PG(14:0(3-OH)/15:0cyclo); PG(14:0(3-OH)/16:0); PG(14:0(3-OH)/16:1(9Z)); PG(14:0(3-OH)/17:0cycw7c); PG(14:0(3-OH)/18:1(9Z)); PG(14:0(3-OH)/19:0cycv8c); PG(14:0(3-OH)/19:iso); PG(14:0/10:0(3-OH)); PG(14:0/12:0(3-OH)); PG(14:0/14:0(3-OH)); PG(14:0/14:0); PG(14:0/19:iso); PG(14:1(7Z)/14:1(7Z)); PG(15:0/10:0(3-OH)); PG(15:0/12:0(3-OH)); PG(15:0/14:0(3-OH)); PG(15:0/19:iso); PG(15:0cyclo/10:0(3-OH)); PG(15:0cyclo/12:0(3-OH)); PG(15:0cyclo/14:0(3-OH)); PG(15:0cyclo/19:iso); PG(16:0/10:0(3-OH)); PG(16:0/12:0(3-OH)); PG(16:0/14:0(3-OH)); PG(16:0/16:0); PG(16:0/19:iso); PG(16:1(9Z)/10:0(3-OH)); PG(16:1(9Z)/12:0(3-OH)); PG(16:1(9Z)/14:0(3-OH)); PG(16:1(9Z)/16:1(9Z)); PG(16:1(9Z)/19:iso); PG(17:0cycw7c/10:0(3-OH)); PG(17:0cycw7c/12:0(3-OH)); PG(17:0cycw7c/14:0(3-OH)); PG(17:0cycw7c/19:iso); PG(18:0/18:0); PG(18:1(11Z)/18:1(11Z)); PG(18:1(9Z)/10:0(3-OH)); PG(18:1(9Z)/12:0(3-OH)); PG(18:1(9Z)/14:0(3-OH)); PG(18:1(9Z)/19:iso); PG(19:0cycv8c/10:0(3-OH)); PG(19:0cycv8c/12:0(3-OH)); PG(19:0cycv8c/14:0(3-OH)); PG(19:0cycv8c/19:iso); PG(19:iso/10:0(3-OH)); PG(19:iso/10:0); PG(19:iso/12:0(3-OH)); PG(19:iso/12:0); PG(19:iso/14:0(3-OH)); PG(19:iso/14:0); PG(19:iso/15:0); PG(19:iso/15:0cyclo); PG(19:iso/16:0); PG(19:iso/16:1(9Z)); PG(19:iso/17:0cycw7c); PG(19:iso/18:1(9Z)); PG(19:iso/19:0cycv8c); PG(19:iso/19:iso); tetradecanoate (n-C14:0); Tetradecenoate (N-C14:1); Water

Gene Ontology:
Function: catalytic activity; phospholipase D activity
Process: metabolic process